Phenanthrene-3,4-diol (cpd02022) in ModelSEED biochemistry

formula C14H10O2, charge 0, mass 210.0; SMILES Oc1ccc2ccc3ccccc3c2c1O; InChIKey RLZZZVKAURTHCP-UHFFFAOYSA-N

Synonyms: 3,4-Dihydroxyphenanthrene; 3,4-dihydroxyphenanthrene; 3,4-phenanthrenediol; Morphol

KEGG C03164; MetaCyc PHENANTHRENE-34-DIOL; ChEBI 16760

Formed in:
- NAD + (+)-cis-3,4-Dihydrophenanthrene-3,4-diol => NADH + H+ + Phenanthrene-3,4-diol (rxn02899, EC 1.3.1.49)
- cis-3,4-Phenanthrenedihydrodiol-4-carboxylate => CO2 + H+ + Phenanthrene-3,4-diol (rxn16028, EC 1.3.-.-)
Consumed in:
- O2 + Phenanthrene-3,4-diol => H+ + 2-Hydroxy-2H-benzo[h]chromene-2-carboxylate (rxn03922, EC 1.13.11.-)